# probable transcriptional regulator (PA2921)

Organism: Pseudomonas aeruginosa PAO1
Location: Cytoplasmic
General function: regulation of transcription, DNA-templated
Specific function: sequence-specific DNA binding transcription factor activity

## Gene Ontology
Function: sequence-specific DNA binding transcription factor activity
Process: regulation of transcription, DNA-templated